KSS1
Saccharomyces cerevisiae S288C, Gene Ontology annotations (SGD)

Regulator gene: S000003272, mitogen-activated serine/threonine-protein kinase KSS1

Targets (2):
- FUS3 (S000000112), mitogen-activated serine/threonine-protein kinase FUS3: target of MAP kinase activity, direct assay, during or as part of response to pheromone triggering conjugation with cellular fusion, PMID 8668180
- DIG1 (S000005970), Dig1p: target of MAP kinase activity, direct assay, during or as part of response to pheromone triggering conjugation with cellular fusion, PMID 8918885
